Relations between molecules in a Homo sapiens pathway from HumanCyc.
The pairs below are inferred automatically from reactions and complexes. Any citations are for those, not for the pair itself.

- sodium(1+) affects ACAT1 [PMID 17371050].
- potassium(1+) affects ACAT1 [PMID 5725512, 8487503, 17371050].
- ACAT1 catalyses a step that precedes the step catalysed by ACAT2 [PMID 5725512, 15733928, 17371050]; HMGCS1 [PMID 5725512, 7913309, 17371050]; HMGCS2 [PMID 676035, 3709573, 5725512, 7893153, 11479731, 17371050].
- ACAT2 catalyses a step that precedes the step catalysed by ACAT1 [PMID 5725512, 15733928, 17371050]; HMGCS1 [PMID 1358203, 7911016, 7913309, 9380443, 15733928]; HMGCS2 [PMID 1358203, 7893153, 15733928].
- HMGCL catalyses a step that precedes the step catalysed by ACAT1 [PMID 676035, 8027038, 8440722, 11129331, 17371050, 20167786 and 1 more]; ACAT2 [PMID 8027038, 11108725, 11111079, 15733928]; BDH1 [PMID 1639787, 8027038]; BDH2 [PMID 8027038, 16380372]; HMGCS1 [PMID 7913309, 8027038]; HMGCS2 [PMID 7893153, 8027038, 8440722, 11129331, 11479731].
- HMGCLL1 catalyses a step that precedes the step catalysed by ACAT1 [PMID 17371050, 22865860]; ACAT2 [PMID 7911016, 9380443, 15733928, 22847177, 22865860]; BDH1 [PMID 1639787, 22865860]; BDH2 [PMID 16380372, 22865860]; HMGCS1 [PMID 7913309, 22847177, 22865860]; HMGCS2 [PMID 7893153, 22865860].
- HMGCS1 catalyses a step that precedes the step catalysed by ACAT1 [PMID 5725512, 7913309, 17371050]; ACAT2 [PMID 1358203, 7913309, 15733928]; HMGCLL1 [PMID 7913309, 22847177, 22865860]; HMGCL [PMID 7913309, 8027038].
- HMGCS2 catalyses a step that precedes the step catalysed by ACAT1 [PMID 676035, 3709573, 5725512, 7893153, 11479731, 17371050]; ACAT2 [PMID 1358203, 7893153, 15733928]; HMGCLL1 [PMID 7893153, 22865860]; HMGCL [PMID 7893153, 8027038, 8440722, 11129331, 11479731].
- Each of acetoacetate, poly[(R)-3-hydroxybutanoate] is consumed under control of BDH1 [PMID 1639787]; BDH2 [PMID 16380372].
- (3S)-3-hydroxy-3-methylglutaryl-CoA(5-) is consumed under control of HMGCLL1 [PMID 22847177, 22865860]; HMGCL [PMID 8027038].
- acetoacetyl-CoA(4-) is consumed under control of ACAT1 [PMID 3709573, 17371050]; ACAT2 [PMID 15733928]; HMGCS1 [PMID 1358203, 7913309]; HMGCS2 [PMID 1358203, 7893153, 11479731].
- coenzyme A(4-) is consumed under control of ACAT1 [PMID 676035, 3709573, 5725512, 8584017, 17371050]; ACAT2 [PMID 8584017, 15733928].
- acetyl-CoA(4-) is consumed under control of ACAT1 [PMID 676035, 17371050, 20167786, 34289383]; ACAT2 [PMID 7911016, 9380443, 11108725, 15733928]; HMGCS1 [PMID 1358203, 7913309]; HMGCS2 [PMID 1358203, 7893153, 11479731].
- acetoacetate is used to produce acetone, poly[(R)-3-hydroxybutanoate].
- (3S)-3-hydroxy-3-methylglutaryl-CoA(5-) is used to produce acetoacetate, acetyl-CoA(4-) [PMID 22847177, 22865860].
- acetoacetyl-CoA(4-) is used to produce (3S)-3-hydroxy-3-methylglutaryl-CoA(5-) [PMID 7913309]; coenzyme A(4-) [PMID 1358203, 7893153, 7913309, 11087424, 11108725, 11479731 and 1 more]; acetyl-CoA(4-) [PMID 3709573].
- coenzyme A(4-) is used to produce acetyl-CoA(4-) [PMID 238571, 676035, 1121274, 1127438, 1358203, 1371749 and 117 more].
- acetyl-CoA(4-) is used to produce (3S)-3-hydroxy-3-methylglutaryl-CoA(5-) [PMID 7913309]; acetoacetyl-CoA(4-) [PMID 3709573, 7911016, 9380443, 11108725]; coenzyme A(4-) [PMID 34392, 676035, 1121274, 1127438, 1339386, 1358203 and 233 more].
- poly[(R)-3-hydroxybutanoate] is used to produce acetoacetate.
- ACAT1 controls production of acetoacetyl-CoA(4-) [PMID 17371050]; coenzyme A(4-) [PMID 676035, 17371050, 20167786, 34289383]; acetyl-CoA(4-) [PMID 676035, 3709573, 5725512, 17371050].
- ACAT2 controls production of acetoacetyl-CoA(4-), coenzyme A(4-) [PMID 7911016, 9380443, 11108725, 15733928]; acetyl-CoA(4-) [PMID 15733928].
- BDH1 controls production of acetoacetate, poly[(R)-3-hydroxybutanoate] [PMID 1639787].
- BDH2 controls production of acetoacetate, poly[(R)-3-hydroxybutanoate] [PMID 16380372].
- HMGCL controls production of acetoacetate [PMID 8027038, 11111079, 11129331]; acetyl-CoA(4-) [PMID 8027038, 8440722, 11111079, 11129331].
- HMGCLL1 controls production of acetoacetate, acetyl-CoA(4-) [PMID 22847177, 22865860].
- HMGCS1 controls production of (3S)-3-hydroxy-3-methylglutaryl-CoA(5-) [PMID 7913309]; coenzyme A(4-) [PMID 1358203, 7913309].
- HMGCS2 controls production of (3S)-3-hydroxy-3-methylglutaryl-CoA(5-) [PMID 7893153]; coenzyme A(4-) [PMID 1358203, 7893153, 11479731].
- acetoacetyl-CoA(4-) reacts with coenzyme A(4-) [PMID 3709573]; acetyl-CoA(4-) [PMID 1358203, 7893153, 7913309, 11087424, 11108725, 11479731].

Genes (8): ACAT1, ACAT2, BDH1, BDH2, HMGCL, HMGCLL1, HMGCS1, HMGCS2
Small molecules (9): (3S)-3-hydroxy-3-methylglutaryl-CoA(5-); acetoacetate; acetoacetyl-CoA(4-); acetone; acetyl-CoA(4-); coenzyme A(4-); poly[(R)-3-hydroxybutanoate]; potassium(1+); sodium(1+)

Pathway: ketogenesis